Organism: Synechococcus sp. (strain WH7803)

Sub-pathway: D-ribose 5-phosphate from D-ribulose 5-phosphate (non-oxidative stage)
Step 1 of 1: Ribose-5-phosphate isomerase A, gene rpiA (SynWH7803_2066), UniProt A5GNH7, EC 5.3.1.6
  aldehydo-D-ribose 5-phosphate = D-ribulose 5-phosphate [RHEA:14657]
  Evidence for the pathway: by sequence model

Pathway: pentose phosphate pathway (carbohydrate degradation) in Synechococcus sp. (strain WH7803).
